9-nitroanthracene
Homo sapiens, Comparative Toxicogenomics Database, MeSH C035016

Interactions in context:
- 9-nitroanthracene binds to and results in increased activity of AHR protein (PMID 28186253)
